MNXR190948: DTTP cytidine 5'-phosphotransferase

Reaction: CMP + dTDP + H(+) = cytidine + dTTP
Mass and charge balanced.
EC numbers: 2.7.1.48 (uridine/cytidine kinase)

The same reaction in each source database:
- BiGG CDDTPP (DTTP cytidine 5'-phosphotransferase): CMP C9H12N3O8P + DTDP C10H13N2O11P2 = Cytidine + DTTP C10H13N2O14P3
- BiGG DTTGY (DTTP:cytidine 5'-phosphotransferase): CMP C9H12N3O8P + DTDP C10H13N2O11P2 + H+ = Cytidine + DTTP C10H13N2O14P3
- ModelSEED rxn01515 (dTTP:cytidine 5'-phosphotransferase; R02096): TTP + Cytidine = CMP + H+ + dTDP
- VMH URIK14: dTTP + Cytidine => h + CMP + dTDP
